# Cytochrome P450 monooxygenase roqR (roqR)

Organism: not recorded

## Reactions catalysed
Histidyltryptophyldiketopiperazine <=> Dehydrohistidyltryptophyldiketopiperazine

## Function
Cytochrome P450 monooxygenase of the species Penicillium rubens belongs to the gene cluster that mediates the biosynthesis of the mycotoxins roquefortine C and meleagrin.